A drug

[Properties]
- Formula: C25H24N6O2
- Exact mass: 440.1961
- Mol weight: 440.50

[Efficacy]
- Antineoplastic, Bruton's tyrosine kinase inhibitor

[Diseases]
- Mantle cell lymphoma
- Chronic lymphocytic leukemia
- Chronic lymphocytic leukemia (chromosome 17p deletion)
- Waldenström's macroglobulinemia
- Chronic graft versus host disease

[Targets]
- BTK

[Pathways of the targets]
- B cell receptor signaling pathway (hsa04662)

[Metabolism]
- Enzyme: CYP3A

[Class]
- Antineoplastic
- DG01918  Tyrosine kinase inhibitor
- DG02022  BTK inhibitor
- Metabolizing enzyme substrate
- DG01633  CYP3A/CYP3A4 substrate

Name of this drug: Ibrutinib (JAN/USAN)
KEGG drug D10223
Also called: Imbruvica (TN)

[Classification]
- Anatomical Therapeutic Chemical (ATC) classification > L ANTINEOPLASTIC AND IMMUNOMODULATING AGENTS > L01 ANTINEOPLASTIC AGENTS > L01E PROTEIN KINASE INHIBITORS > L01EL Bruton's tyrosine kinase (BTK) inhibitors > L01EL01 Ibrutinib
- USP drug classification > Antineoplastics > Molecular Target Inhibitors > Bruton Tyrosine Kinase Inhibitors > Ibrutinib
- Therapeutic category of drugs in Japan > 4  Agents affecting cellular function > 42  Antineoplastics > 429  Miscellaneous > 4291  Other Antitumors
- Drug groups > Antineoplastic > DG01918  Tyrosine kinase inhibitor > DG02022  BTK inhibitor
- Drug groups > Metabolizing enzyme substrate > DG01633  CYP3A/CYP3A4 substrate
- Drug classes > Antineoplastic > DG02022  BTK inhibitor
- Target-based classification of drugs > Protein kinases > Non-receptor tyrosine kinases > TEC family > BTK
- New drug approvals in the USA [br08319.html] > New molecular entities and new therapeutic biological products
- New drug approvals in Europe [br08329.html] > European public assessment reports (EPAR) authorised medicine
- New drug approvals in Japan [br08318.html] > Drugs with new active ingredients
- New drug approvals in the USA, Europe and Japan [br08328.html] > Approval dates by FDA, EMA and PMDA
- Drug metabolizing enzymes and transporters [br08309.html] > Drug metabolizing enzymes
- Pharmacogenomic biomarkers [br08341.html] > Somatic variations in targeted cancer therapies

[Comment]
- Therapeutic category: 4291
- ATC code: L01EL01
- Product: D10223<JP/US>

[Cross-references]
- CAS: 936563-96-1
- PubChem: 163312254
- PDB-CCD: 1E8[PDBj]
